Curated chemical-gene interactions, Comparative Toxicogenomics Database
Organism: Homo sapiens

The compound results in decreased activity of protein:
- FLT3, KDR, KIT (PMID 12649163)
- AKT1, RPS6KB1 (PMID 15474452)
- KCNH2 (PMID 28551711)

The compound results in increased expression of mRNA:
- CYP1A1 (PMID 28424418)
- NOS2 (PMID 15331199)

The compound results in increased expression of protein:
- GSDMD, HMGB1 (PMID 33271325)

The compound results in increased activity of protein:
- AHR (PMID 28424418)

The compound results in decreased expression of protein:
- HIF1A (PMID 15474452)

The compound results in increased secretion of protein:
- IL1B (PMID 33271325)

The compound results in decreased expression of mRNA:
- VEGFA (PMID 15474452)

Interactions in context:
- N-acetyl-tyrosyl-valyl-alanyl-aspartyl chloromethyl ketone inhibits the reaction [the compound results in increased activity of CASP1 protein] (PMID 33271325)
- the compound results in increased cleavage of and results in increased activity of CASP1 protein (PMID 33271325)
- N-acetyl-tyrosyl-valyl-alanyl-aspartyl chloromethyl ketone inhibits the reaction [the compound results in increased secretion of IL1B protein] (PMID 33271325)

Effects on cell and tissue processes:
- the compound results in decreased angiogenesis, in Human Umbilical Vein Endothelial Cells (PMID 31026735)
- the compound results in decreased cell population proliferation, in Hep G2 Cells (PMID 28424418)
- the compound results in decreased cellular metabolic process, in Human Umbilical Vein Endothelial Cells (PMID 31026735)
- the compound results in increased positive regulation of cell size, in Hep G2 Cells (PMID 28424418)
- the compound inhibits the reaction [notoginsenoside R1 results in increased positive regulation of endothelial cell proliferation], in Human Umbilical Vein Endothelial Cells, Cells, Cultured (PMID 25533511)
- the compound inhibits the reaction [VEGFA protein results in increased tube formation], in Placenta, Trophoblasts, Cell Line (PMID 30352284)
- the compound results in decreased tube formation, in Human Umbilical Vein Endothelial Cells (PMID 31026735)

Compound: Semaxinib (MeSH C116890)
